A compound

Properties
Formula: C11H12N2O3
Exact mass: 220.0848
Mol weight: 220.22

Reactions
this compound <=> 4-Hydroxytryptamine + CO2 (R11932, EC 4.1.1.105)

Pathways
Indole alkaloid biosynthesis (map00901)

Name of this compound: 4-Hydroxy-L-tryptophan
KEGG compound C21777

Cross-references
PubChem: 354339120
PDB-CCD: 4HT[PDBj]
